MNXR198385: ginsenoside 20-O-glucosyltransferase

Reaction: UDP (MNXM1102128) + (20S)-ginsenoside F2 (MNXM1371024) + H(+) (MNXM1) = UDP-alpha-D-glucose (MNXM1364019) + (20S)-ginsenoside Rh2 (MNXM18064)
Mass and charge balanced.
Compounds:
- UDP (MNXM1102128; chebi:58223), C9H11N2O12P2, charge -3, SMILES O=C1C=CN([C@@H]2O[C@H](COP(=O)([O-])OP(=O)([O-])[O-])[C@@H](O)[C@H]2O)C(=O)N1
- (20S)-ginsenoside F2 (MNXM1371024; chebi:77145), C42H72O13, charge 0, SMILES CC(C)=CCC[C@](C)(O[C@@H]1O[C@H](CO)[C@@H](O)[C@H](O)[C@H]1O)[C@H]1CC[C@]2(C)[C@@H]1[C@H](O)C[C@@H]1[C@@]3(C)CC[C@H](O[C@@H]4O[C@H](CO)[C@@H](O)[C@H](O)[C@H]4O)C(C)(C)[C@@H]3CC[C@]12C
- H(+) (MNXM1; mnx:PROTON), H, charge 1, SMILES [H+]
- UDP-alpha-D-glucose (MNXM1364019; chebi:58885), C15H22N2O17P2, charge -2, SMILES O=C1C=CN([C@@H]2O[C@H](COP(=O)([O-])OP(=O)([O-])O[C@H]3O[C@H](CO)[C@@H](O)[C@H](O)[C@H]3O)[C@@H](O)[C@H]2O)C(=O)N1
- (20S)-ginsenoside Rh2 (MNXM18064; chebi:77147), C36H62O8, charge 0, SMILES CC(C)=CCC[C@](C)(O)[C@H]1CC[C@]2(C)[C@@H]1[C@H](O)C[C@@H]1[C@@]3(C)CC[C@H](O[C@@H]4O[C@H](CO)[C@@H](O)[C@H](O)[C@H]4O)C(C)(C)[C@@H]3CC[C@]12C
EC numbers: 2.4.1.363 (ginsenoside 20-O-glucosyltransferase)

The same reaction in each source database:
- MetaCyc RXN-19703: UDP-alpha-D-glucose + (20S)-ginsenoside Rh2 => ginsenoside F2 + UDP + H+
- Rhea 57988: (20S)-ginsenoside Rh2 + UDP-alpha-D-glucose = (20S)-ginsenoside F2 + UDP + H(+)
